favipiravir
Homo sapiens, Comparative Toxicogenomics Database, MeSH C462182

Favipiravir binds to protein:
- POLG (PMID 36152797)

Effects on cell and tissue processes:
- favipiravir results in increased cellular response to oxidative stress, in Skin, Fibroblasts, Cell Line (PMID 36152797)
- favipiravir results in increased negative regulation of viral process, in Nasopharynx (PMID 32346491)
